Left side:
- L-cysteinyl-[PqsC protein]: GENERIC:12661; reactive part L-cysteine residue (CHEBI:29950)
- octanoyl-CoA [octanoyl-CoA(4−)]: CHEBI:57386; formula C29H46N7O17P3S, charge -4; SMILES CCCCCCCC(=O)SCCNC(=O)CCNC(=O)[C@H](O)C(C)(C)COP(=O)([O-])OP(=O)([O-])OC[C@H]1O[C@@H](n2cnc3c(N)ncnc32)[C@H](O)[C@@H]1OP(=O)([O-])[O-]
Right side:
- S-octanoyl-L-cysteinyl-[PqsC protein]: GENERIC:12662; reactive part S-octanoyl-L-cysteine residue (CHEBI:133029)
- CoA [coenzyme A(4−)]: CHEBI:57287; formula C21H32N7O16P3S, charge -4; SMILES CC(C)(COP(=O)([O-])OP(=O)([O-])OC[C@H]1O[C@@H](n2cnc3c(N)ncnc32)[C@H](O)[C@@H]1OP(=O)([O-])[O-])[C@@H](O)C(=O)NCCC(=O)NCCS
Reaction SMILES (left to right): *N[C@@H](CS)C(*)=O.CCCCCCCC(=O)SCCNC(=O)CCNC(=O)[C@H](O)C(C)(C)COP(=O)([O-])OP(=O)([O-])OC[C@H]1O[C@@H](N2C=NC3=C2N=CN=C3N)[C@H](O)[C@@H]1OP(=O)([O-])[O-]>>*N[C@@H](CSC(=O)CCCCCCC)C(*)=O.CC(C)(COP(=O)([O-])OP(=O)([O-])OC[C@H]1O[C@@H](N2C=NC3=C2N=CN=C3N)[C@H](O)[C@@H]1OP(=O)([O-])[O-])[C@@H](O)C(=O)NCCC(=O)NCCS
Status: approved, chemically balanced.

Literature: PMID:26811339, PMID:24239007

These participants make up RHEA:50400: L-cysteinyl-[PqsC protein] + octanoyl-CoA = S-octanoyl-L-cysteinyl-[PqsC protein] + CoA
Cross-references: MetaCyc RXN-17708; KEGG R10590
Comment: RHEA:50400 part of RHEA:50396
